phosphatidylserine and phosphatidylethanolamine biosynthesis I

Source: MetaCyc pathway diagram

Identifier: PWY-5669

Processes:
1. ser + a CDP-diacylglycerol <=> a 3-O-sn-phosphatidyl-L-serine + H+ + CMP
   catalysed by: PssA [plasma membrane] (needs or is activated by Mn2+ [plasma membrane]); PssA; phosphatidylserine synthase
2. H+ + a 3-O-sn-phosphatidyl-L-serine => CO2 + an L-1-phosphatidylethanolamine
   catalysed by: AT4G25970 (phosphatidylserine decarboxylase 3 α subunit, phosphatidylserine decarboxylase 3 β subunit); b4160 (Psdα, Psdβ) (needs or is activated by pyruvate [plasma membrane]) (inhibited by hydroxylamine [plasma membrane], hydrazine [plasma membrane], cyanoborohydride [plasma membrane], borohydride [plasma membrane]); AT5G57190 (phosphatidylserine decarboxylase 2 α subunit, phosphatidylserine decarboxylase 2 β subunit); phosphatidylserine decarboxylase (phosphatidylserine decarboxylase α subunit, phosphatidylserine decarboxylase beta subunit); AT4G16700 (phosphatidylserine decarboxylase 1 α subunit, phosphatidylserine decarboxylase 1 β subunit)
